Chorismate biosynthesis in Arthrobacter sp. (strain FB24)

Class: Metabolic intermediate biosynthesis

Sub-pathway: chorismate from D-erythrose 4-phosphate and phosphoenolpyruvate
Step 2 of 7: 3-dehydroquinate synthase, gene aroB (Arth_2272), UniProt A0JX82, EC 4.2.3.4
  7-phospho-2-dehydro-3-deoxy-D-arabino-heptonate = 3-dehydroquinate + phosphate [RHEA:21968]
  Cofactors: Co(2+), Zn(2+), NAD(+)
  Location: Cytoplasm
  Evidence for the pathway: by sequence model
Step 4 of 7: Shikimate dehydrogenase (NADP(+)), gene aroE (Arth_4080), UniProt A0K2D5, EC 1.1.1.25
  shikimate + NADP(+) = 3-dehydroshikimate + NADPH + H(+) [RHEA:17737]
  Function: Involved in the biosynthesis of the chorismate, which leads to the biosynthesis of aromatic amino acids. Catalyzes the reversible NADPH linked reduction of 3-dehydroshikimate (DHSA) to yield shikimate (SA).
  Evidence for the pathway: by sequence model
Step 7 of 7: Chorismate synthase, gene aroC (Arth_2274), UniProt A0JX84, EC 4.2.3.5
  5-O-(1-carboxyvinyl)-3-phosphoshikimate = chorismate + phosphate [RHEA:21020]
  Cofactors: FMNH2
  Evidence for the pathway: by sequence model
